Pathway figure: KIBRA/Hippo pathway as a shunt of stressful input
Paper: Hippo Signaling: Emerging Pathway in Stress-Related Psychiatric Disorders?. Jens Stepan, et al. Front Psychiatry. 2018;9:715. PMC6309125, F2
Automatic matches of the figure's words to Homo sapiens gene names (unchecked): PICK1, RHO, MOB1A, MOB1B, AJUBA, SAV1, MST1, FN1

Caption: KIBRA/Hippo pathway as a shunt of stressful input. In the postsynaptic button Hippo pathway is modulated with a variety of secondary messenger systems, implemented in transduction of neurontransmitters, neuropeptides, and hormones. The Hippo pathway biderectioinally interacts with KIBRA signaling. In turn, the adaptive, neuroplasticity determined by AMPAR expression (and trafficking) is promoted. AMPARs, α-amino-3-hydroxy-5-methyl-4-isoxazolepropionic acid receptors; cAMP, cyclic adenosine monophosphate; FN1, fibronectin 1; Fz, Frizzeled; GSK3, Glycogen synthase kinase 3; GPCR, G protein coupled receptors; GR, glucocorticoid receptor; KIBRA, Kidney and Brain Protein 1 (also WWC1); LATS 1/2, large tumor suppressor kinase 1/2; MOB1A/MOB1B, Mps one binder kinase activator 1A/1B; MST1/2, macrophage-stimulating protein 1/2; PICK1, protein interacting with C-kinase 1; PKA, protein kinase A; PKC, protein kinase C; Rho GTPase, Rho guanosine-5′-triphosphatase; SAV1, salvador family WW domain containing protein 1 (protein WW45); TAZ, transcriptional co-activator with PDZ-binding motif; YAP, yes-associated protein.
